miRNA‑22‑3p
Type: microRNA
Organism: Homo sapiens
Identifier: URS0000096022_9606

Targets:
miRNA‑22‑3p (microRNA) destabilizes FOXP1 by post transcriptional regulation. PMID 39697977